MNXR166859: deoxyhypusine synthase

Reaction: [eIF5A protein]-L-lysine (MNXM1089930) + spermidine (MNXM124) = [eIF5A protein]-deoxyhypusine (MNXM1089931) + propane-1,3-diamine (MNXM350)
Not balanced or not checked.
Compounds:
- [eIF5A protein]-L-lysine (MNXM1089930; rheaG:10143)
- spermidine (MNXM124; chebi:57834), C7H22N3, charge 3, SMILES [NH3+]CCCC[NH2+]CCC[NH3+]
- [eIF5A protein]-deoxyhypusine (MNXM1089931; rheaG:10144)
- propane-1,3-diamine (MNXM350; chebi:57484), C3H12N2, charge 2, SMILES [NH3+]CCC[NH3+]
EC numbers: 2.5.1.46 (deoxyhypusine synthase)

The same reaction in each source database:
- Rhea 33299: [eIF5A protein]-L-lysine + spermidine = [eIF5A protein]-deoxyhypusine + propane-1,3-diamine
